5-Methyltetrahydropteroyltri-L-glutamate (cpd02738) in ModelSEED biochemistry

formula C30H35N9O12, charge -4, mass 713.0; SMILES CN1c2c([nH]c(=N)[nH]c2=O)NC[C@@H]1CNc1ccc(C(=O)N[C@@H](CCC(=O)N[C@@H](CCC(=O)N[C@@H](CCC(=O)[O-])C(=O)[O-])C(=O)[O-])C(=O)[O-])cc1; InChIKey HVRNKDVLFAVCJF-VJANTYMQSA-J

Synonyms: 5-methyltetrahydropteroyl tri-L-glutamate; 5-methyltetrahydropteroyltri-L-glutamate tetraanion; N5-methyl--H4PteGlu3; N5-methyltetrahydropteroyl tri-L-glutamate

KEGG C04489; MetaCyc CPD-1302; ChEBI 58207; BiGG 5mthglu, mhpglu

Formed in:
- NADH + L-Serine + H+ + Tetrahydropteroyltri-L-glutamate <=> H2O + NAD + Glycine + 5-Methyltetrahydropteroyltri-L-glutamate (rxn12215)
Consumed in:
- Homocysteine + 5-Methyltetrahydropteroyltri-L-glutamate => L-Methionine + Tetrahydropteroyltri-L-glutamate (rxn03052, EC 2.1.1.14)
- S-Adenosyl-homocysteine + H+ + 5-Methyltetrahydropteroyltri-L-glutamate => S-Adenosyl-L-methionine + Tetrahydropteroyltri-L-glutamate (rxn11944, EC 2.1.1.-)
- 5-Methyltetrahydropteroyltri-L-glutamate + Selenohomocysteine => Tetrahydropteroyltri-L-glutamate + Selenomethionine (rxn16206, EC 2.1.1.13, 2.1.1.14)
- Homocysteine + 5-Methyltetrahydropteroyltri-L-glutamate => L-Methionine + tetrahydropteroyl tri-L-glutamate (rxn19900, EC 2.1.1.14)
- 5-Methyltetrahydropteroyltri-L-glutamate + Selenohomocysteine => Selenomethionine + tetrahydropteroyl tri-L-glutamate (rxn23136, EC 2.1.1.14)